EMfC action in amelioration of inflammatory response and autophagy pathway during anti-hepatic steatosis in HFD-induced obesity mice
Fermented mulberry (Morus alba) leaves suppress high fat diet-induced hepatic steatosis through amelioration of the inflammatory response and autophagy pathway. Mi Rim Lee, et al. BMC Complement Med Ther. 2020;20:283. PMC7501671, Fig. 8

Proposed mechanism of EMfC action in amelioration of inflammatory response and autophagy pathway during anti-hepatic steatosis in HFD-induced obesity mice. In this scheme, the anti-hepatic steatosis effects of EMfC are thought to be exerted the suppression of inflammatory response and autophagy flux in hepatocytes during HFD-induced β-oxidation

Possible Homo sapiens genes, matched automatically to the figure's text: EIF2A, ATF4, ATG7, ATG12, FAS, MTOR
